MNXR182999: reaction in the MetaNetX namespace

Reaction: CMP + (Gal)1(GalNAc)1(Neu5Ac)1(Ser/Thr)1 = CMP-N-acetyl-beta-neuraminate + Peptide beta-D-galactosyl-(1->3)-N-acetyl-alpha-D-galactosaminyl-L-serine
Not balanced or not checked.
Compounds:
- CMP (MNXM1103302; chebi:60377), C9H12N3O8P, charge -2, SMILES NC1=NC(=O)N([C@@H]2O[C@H](COP(=O)([O-])[O-])[C@@H](O)[C@H]2O)C=C1
- (Gal)1(GalNAc)1(Neu5Ac)1(Ser/Thr)1 (MNXM173991; seedM:cpd21522)
- CMP-N-acetyl-beta-neuraminate (MNXM1103953; chebi:57812), C20H29N4O16P, charge -2, SMILES CC(=O)N[C@H]1[C@H]([C@H](O)[C@H](O)CO)O[C@](OP(=O)([O-])OC[C@H]2O[C@@H](N3C=CC(N)=NC3=O)[C@H](O)[C@@H]2O)(C(=O)[O-])C[C@@H]1O
- Peptide beta-D-galactosyl-(1->3)-N-acetyl-alpha-D-galactosaminyl-L-serine (MNXM730671; keggC:C04776), C18H29N3O13*2, charge 0, SMILES [*]NC(=O)[C@H](CO[C@H]1O[C@H](CO)[C@H](O)[C@H](O[C@@H]2O[C@H](CO)[C@H](O)[C@H](O)[C@H]2O)[C@H]1NC(C)=O)NC([*])=O

The same reaction in each source database:
- ModelSEED rxn39526: CMP-N-acetylneuraminate + D-Galactosyl-3-(N-acetyl-beta-D-galactosaminyl)-L-serine = CMP + (Gal)1(GalNAc)1(Neu5Ac)1(Ser/Thr)1
